MNXR195110: reaction in the MetaNetX namespace

Reaction: SepRS + a tRNACys = Enzyme-ligand complex
Not balanced or not checked.
Compounds:
- SepRS (MNXM1137438; sabiorkM:32079)
- a tRNACys (MNXM162355; metacycM:CYS-tRNAs), C28H34N11O21P3*, charge -3, SMILES [*]OP(=O)([O-])OC[C@H]1O[C@@H](N2C=CC(N)=NC2=O)[C@H](O)[C@@H]1OP(=O)([O-])OC[C@H]1O[C@@H](N2C=CC(N)=NC2=O)[C@H](O)[C@@H]1OP(=O)([O-])OC[C@H]1O[C@@H](N2C=NC3=C(N)N=CN=C32)[C@H](O)[C@@H]1O
- Enzyme-ligand complex (MNXM162296; sabiorkM:29030)

The same reaction in each source database:
- SABIO-RK 15721: tRNA(Cys) + SepRS = Enzyme-ligand complex
